RHEA:51180: cytidine(49) in tRNA(Asp) + S-adenosyl-L-methionine = 5-methylcytidine(49) in tRNA(Asp) + S-adenosyl-L-homocysteine + H(+)

Left side:
- cytidine(49) in tRNA(Asp): GENERIC:12912; reactive part CMP residue (CHEBI:82748, position 49)
- S-adenosyl-L-methionine [S-adenosyl-L-methionine zwitterion]: CHEBI:59789; formula C15H23N6O5S, charge 1; SMILES C[S+](CC[C@H]([NH3+])C(=O)[O-])C[C@H]1O[C@@H](n2cnc3c(N)ncnc32)[C@H](O)[C@@H]1O
Right side:
- 5-methylcytidine(49) in tRNA(Asp): GENERIC:12914; reactive part 5-methylcytidine 5'-phosphate residue (CHEBI:74483, position 49)
- S-adenosyl-L-homocysteine [S-adenosyl-L-homocysteine zwitterion]: CHEBI:57856; formula C14H20N6O5S, charge 0; SMILES Nc1ncnc2c1ncn2[C@@H]1O[C@H](CSCC[C@H]([NH3+])C(=O)[O-])[C@@H](O)[C@H]1O
- H(+) [hydron]: CHEBI:15378; formula H, charge 1; SMILES [H+]
Reaction SMILES (left to right): *O[C@H]1[C@@H](O)[C@H](N2C=CC(N)=NC2=O)O[C@@H]1COP(*)(=O)[O-].C[S+](CC[C@H]([NH3+])C(=O)[O-])C[C@H]1O[C@@H](N2C=NC3=C2N=CN=C3N)[C@H](O)[C@@H]1O>>*O[C@H]1[C@@H](O)[C@H](N2C=C(C)C(N)=NC2=O)O[C@@H]1COP(*)(=O)[O-].NC1=NC=NC2=C1N=CN2[C@@H]1O[C@H](CSCC[C@H]([NH3+])C(=O)[O-])[C@@H](O)[C@H]1O.[H+]
Status: approved, chemically balanced.
Gene Ontology function: GO:0016428 tRNA (cytidine-N5)-methyltransferase activity
Specific form of: a cytidine in tRNA + S-adenosyl-L-methionine = a 5-methylcytidine in tRNA + S-adenosyl-L-homocysteine + H(+) (RHEA:61468)

Literature: PMID:23074192
